Target: SOCS2
Organism: Homo sapiens
Identifier: O14508
Protein name: Suppressor of cytokine signaling 2

Regulation collected from pathway and interaction resources:
IGF1R (Insulin-like growth factor 1 receptor) acts on SOCS2 [HPRD, Lit-BM-17, PhosphoPoint; PMID 9727029]
INSR (Insulin receptor) acts on SOCS2 [HPRD, PhosphoPoint; PMID 10453981]
PTK2 (Focal adhesion kinase 1) acts on SOCS2 [HPRD, PhosphoPoint, SPIKE; PMID 16189514]
Signalling regulators without a cited paper, each activates SOCS2: STAT1, STAT2, STAT3, STAT4, STAT5A, STAT5B, STAT6 [Wang]
STAT5A (Signal transducer and activator of transcription 5A) induces transcription of SOCS2 [ExTRI, SIGNOR, TFactS; PMID 12468433, 16293640, 22291912]
STAT5B (Signal transducer and activator of transcription 5B) induces transcription of SOCS2 [ExTRI, GEREDB, TFactS; PMID 10630411, 16293640, 20702579]
IRF3 (Interferon regulatory factor 3) induces transcription of SOCS2 [ExTRI, SIGNOR, TRRUST, DoRothEA confidence D; PMID 19779605, 22291912]
FOXP3 (Forkhead box protein P3) regulates transcription of SOCS2 [HTRIdb; PMID 20554955]
IRF1 (Interferon regulatory factor 1) induces transcription of SOCS2 [SIGNOR, TRRUST, DoRothEA confidence D; PMID 22291912]
STAT1 (Signal transducer and activator of transcription 1-alpha/beta) induces transcription of SOCS2 [GEREDB, KEGG, PAZAR, DoRothEA confidence A; PMID 11115404]
STAT3 (Signal transducer and activator of transcription 3) induces transcription of SOCS2 [ExTRI, NTNU.Curated; PMID 22291912]
Transcription factors without a cited paper, each regulates transcription of SOCS2: E2F1 [PAZAR, RegNetwork, TRED, DoRothEA confidence A]
hsa-miR-194-5p targets the mRNA of SOCS2 [miRTarBase; PMID 20979124]
hsa-miR-424-5p targets the mRNA of SOCS2 [miRTarBase; PMID 27038552]
hsa-miR-486 targets the mRNA of SOCS2 [miRTarBase; PMID 32472154]
hsa-miR-492 targets the mRNA of SOCS2 [miRTarBase; PMID 34652255]
hsa-miR-761 targets the mRNA of SOCS2 [miRTarBase; PMID 36119773]
Binding partners, no direction known: CUL5 [BioGRID, HINT, IntAct, Lit-BM-17; PMID 23897481, 23098073, 29997244, 30833792, 33961781, 28514442, 32814053, 21145461, 21980433]; ELOC [HINT, Lit-BM-17, SPIKE; PMID 16643902, 16675548, 19159283, 26121586, 31182716, 34857742, 37816714, 21980433, 23333304]; SOCS2 [HINT, NetPath; PMID 26121586, 37816714, 16199887]; SOCS3 [HPRD, InnateDB, NetPath, SPIKE, Wang; PMID 16199887]

Intercellular roles and location: intracellular, ligand, secreted
NetPath pathways: Interleukin-3 (IL-3); Leptin; Prolactin
SignaLink pathways: JAK/STAT; Nuclear hormone receptor; Receptor tyrosine kinase